Role of RALF-FER in the ABA signaling pathway
The RALF-FERONIA Signaling Axis: A Central Hub Integrating Plant Growth, Reproduction, and Stress Responses. Ekaterina V. Zakharova, et al. Int J Mol Sci. 2026 Jan;27(1). PMC12786044, F7

Schematic representation of the role of RALF-FER in the ABA signaling pathway. RALF and ABA activate FER phosphorylation. Phosphorylated FER regulates ROS production via the GEF1/4/10–ROP11/ARAC10 pathway. Conversely, phosphorylated FER leads to activation of ABI2, which dephosphorylates FER, suppressing the FER–GEF–ROP pathway
